Reaction: S-adenosyl-L-methionine:8-demethyl-8-(2-methoxy-alpha-L-rhamnosyl)tetracenomycin-C 3'-O-methyltransferase
KEGG reaction R10957

Equation:
S-Adenosyl-L-methionine + 8-Demethyl-8-(2-O-methyl-alpha-L-rhamnosyl)tetracenomycin C <=> S-Adenosyl-L-homocysteine + 8-Demethyl-8-(2,3-di-O-methyl-alpha-L-rhamnosyl)tetracenomycin C

Compounds:
  S-Adenosyl-L-methionine (C00019, C15H22N6O5S)
  S-Adenosyl-L-homocysteine (C00021, C14H20N6O5S)
  8-Demethyl-8-(2-O-methyl-alpha-L-rhamnosyl)tetracenomycin C (C20975, C29H30O15)
  8-Demethyl-8-(2,3-di-O-methyl-alpha-L-rhamnosyl)tetracenomycin C (C20976, C30H32O15)

Substrate-product pairs:
  S-Adenosyl-L-methionine / S-Adenosyl-L-homocysteine (RC00003)
  8-Demethyl-8-(2-O-methyl-alpha-L-rhamnosyl)tetracenomycin C / 8-Demethyl-8-(2,3-di-O-methyl-alpha-L-rhamnosyl)tetracenomycin C (RC00466)

Pathways:
  Biosynthesis of type II polyketide products (map01057)
  Metabolic pathways (map01100)
  Biosynthesis of secondary metabolites (map01110)

Modules:
  Elloramycin biosynthesis, 8-demethyltetracenomycin C => elloramycin A (M00784)

Enzymes:
  8-demethyl-8-(2-methoxy-alpha-L-rhamnosyl)tetracenomycin-C 3'-O-methyltransferase (EC 2.1.1.306)

Orthologs:
  8-demethyl-8-(2-methoxy-alpha-L-rhamnosyl)tetracenomycin-C 3'-O-methyltransferase (elmMII, K19568)
